MNXR168841: acyl-lipid (9-3)-desaturase

Reaction: 2 Fe(II)-[cytochrome b5] + a (9Z,12Z)-octadecadienoyl-containing glycerolipid + O2 = 2 Fe(III)-[cytochrome b5] + (6Z,9Z,12Z)-octadecatrienoyl-containing glycerolipid + 2 H2O
Not balanced or not checked.
EC numbers: 1.14.19.47 (acyl-lipid (9-3)-desaturase)

The same reaction in each source database:
- Rhea 46284: a (9Z,12Z)-octadecadienoyl-containing glycerolipid + 2 Fe(II)-[cytochrome b5] + O2 + 2 H(+) = (6Z,9Z,12Z)-octadecatrienoyl-containing glycerolipid + 2 Fe(III)-[cytochrome b5] + 2 H2O
